Set: CHODAVARAPU_GT1000GENESSTARTSTOPEXPRESSION_DIFF
Species: Arabidopsis thaliana
Database: PlantGSEA
Description: Diff-The number of unique hits per million are shown for Arabidopsis genes greater than 1000 bases long in wild type shoots.  A value of 0 indicates that, at the level of sequencing depth used in this work, no reads aligning uniquely to that particular transcript were found. (Table S2 PubmedID:20512117)

Nucleosomes compact and regulate access to DNA in the nucleus, and are composed of approximately 147 bases of DNA wrapped around a histone octamer. Here we report a genome-wide nucleosome positioning analysis of Arabidopsis thaliana using massively parallel sequencing of mononucleosomes. By combining this data with profiles of DNA methylation at single base resolution, we identified 10-base periodicities in the DNA methylation status of nucleosome-bound DNA and found that nucleosomal DNA was more highly methylated than flanking DNA. These results indicate that nucleosome positioning influences DNA methylation patterning throughout the genome and that DNA methyltransferases preferentially target nucleosome-bound DNA. We also observed similar trends in human nucleosomal DNA, indicating that the relationships between nucleosomes and DNA methyltransferases are conserved. Finally, as has been observed in animals, nucleosomes were highly enriched on exons, and preferentially positioned at intron-exon and exon-intron boundaries. RNA polymerase II (Pol II) was also enriched on exons relative to introns, consistent with the hypothesis that nucleosome positioning regulates Pol II processivity. DNA methylation is also enriched on exons, consistent with the targeting of DNA methylation to nucleosomes, and suggesting a role for DNA methylation in exon definition
Authors: Liming Lai and Xijin Ge
Collection: Literature

Genes (74):
ACT7 ANNAT1 APA1 AT1G10095 AT1G74470 AT2G37220 AT3G11630 AT3G60750 AT4G01150 AT4G16190 AT4G23670 ATPC1 BGL2 c-NAD-MDH1 CAB1 CAB2 CAB3 CLPC1 COR413-PM1 COR47 CP5 CRD1 CSD2 emb2386 ERD14
ESM1 GAPA GAPB GAPC1 GLDP1 HSC70-1 LHB1B1 LHB1B2 LHCA2 LHCA4 LHCB2.1 LHCB2.2 LHCB2.3 LHCB3 LHCB4.1 LHCB5 LHCB6 LOS1 LOX2 LTI78 NIA2 PDE334 PEN3 PGK1 PRK
PRP4 PRXCB PRXR1 PSAE-1 PSAF PSAK PSAL PSAO PSBO1 PSBO2 PSBP-1 PSBQ-2 PSBY PTAC16 RABE1b RD19 RD22 SBPASE SHM1 TCTP THI1 TRX3 TT4 VAR2
